Swarming (part 1 of 2)

Organism: Bacillus subtilis 168
Source: SubtiWiki functional category

Parent categories: Lifestyles > Exponential and early post-exponential lifestyles

Genes and their functions (part 1 of 2):
- cheA (BSU_16430): chemotactic signal modulator
   product: two-component sensor kinase
   reaction: autophosphorylation, phosphorylation of cheY and cheB [PMID 11553614]; ATP + protein L-histidine => ADP + protein N-phospho-L-histidine (according to UniProt)
   effectors: phosphorylation of cheA is stimulated by interaction with the complex of deaminated mcpC-cheD [PMID 22931217]; the kinase activity of cheA is activated by chemoreceptors bound to cheD [PMID 23226535]
   modification: autophosphorylation on a His residue
   localization: membrane (according to UniProt); localizes to the cell poles [PMID 21098025]
- cheB (BSU_16420): motility and chemotaxis
   product: MCP-glutamate methylesterase / two-component response regulator-like
   EC: 3.1.1.61
   reaction: [protein]-L-glutamate 5-O-methyl ester + H2O => H+ + L-glutamyl-[protein] + methanol (according to UniProt); H2O + L-glutaminyl-[protein] => L-glutamyl-[protein] + NH4+ (according to UniProt)
   modification: phosphorylated on a Asp residue by cheA [PMID 11553614]
   localization: cytoplasm (according to UniProt)
- cheC (BSU_16450): motility and chemotaxis
   product: cheY-P phosphatase
   reaction: cheY-P phosphatase; controls binding of cheD to chemoreceptors in response to the levels of cheY-P [PMID 23226535]
   effectors: interaction with cheD enhances phosphatase activity towards cheY-P [PMID 17908686]
- cheD (BSU_16460): motility and chemotaxis
   product: protein deaminase, cheC activity modulator
   EC: 3.5.1.44
   reaction: binds chemoreceptors and increases their ability to activate the kinase activity of cheA [PMID 23226535]; H2O + L-glutaminyl-[protein] => L-glutamyl-[protein] + NH4+ (according to UniProt); deaminates Gln-586, Gln-593, and Gln594 in mcpA [PMID 22931217]; deaminates Gln-609 in mcpC [PMID 22931217]
- cheW (BSU_16440): control of cheA activity
   product: CheA modulator
   localization: cytoplasm (according to UniProt); predominantly present at the cell poles [PMID 21098025]
- cheY (BSU_16330): modulation of flagellar switch bias
   product: two-component response regulator
   modification: phosphorylated by cheA on an Asp residue; dephosphorylated by cheC [PMID 23226535]
   localization: cytoplasm (according to UniProt)
- clpC (BSU_00860): protein degradation, positive regulator of autolysin (lytC and lytD) synthesis
   product: AAA unfoldase, ATPase subunit of the clpC-clpP protease
   reaction: ATPase/chaperone
   modification: phosphorylated on Arg-5 and Arg-254 [PMID 22517742]; phosphorylated on Arg-70 [PMID 31221751]
   localization: cytoplasmic polar clusters, excluded from the nucleoid, induced clustering upon heatshock, colocalization with clpP [PMID 18786145]; forms foci coincident with nucleoid edges, usually near cell poles [PMID 18689473]
- clpX (BSU_28220): protein degradation
   product: AAA unfoldase, ATP-dependent Clp protease, ATP-binding subunit
   reaction: ATPase/chaperone
   localization: cytoplasmic polar clusters, excluded from the nucleoid, induced clustering upon heat shock, colocalization with clpP [PMID 18786145, 18689473]
- comFB (BSU_35460): control of motility
   product: negative effector of motility
   cofactors: Zn2+ [PMID 25423369]
   effectors: binds c-di-GMP, KD: 0.17 μM [PMID 40966295]; binds c-di-AMP, KD: 121 μM [PMID 40966295]
   localization: forms dimers [PMID 25423369]; cytoplasma [PMID 25423369]; localizes to one or both cell poles [PMID 21278288]
- comFC (BSU_35450): nucleotide scavenging, control of motility
   product: ssDNA-binding protein
   modification: phosphorylated on Arg-74 [PMID 22517742]
   localization: localizes to one or both cell poles [PMID 21278288]
- cwlO (BSU_34800): cell wall synthesis, cell elongation
   product: endopeptidase-type autolysin
   reaction: cleaves the peptide bond between D-Glu (position 2 in the peptioglycan peptide) and m-diamino pimelic acid (position 3) [PMID 18266855]; degradation of gamma-polyglutamic acid [PMID 29458655]
   effectors: cwlO requires activation by ftsE-ftsX [PMID 23869552, 23855774]; activity requires functional mbl [PMID 23869552]; both enzymatic activities are inhibited by interaction with iseA [PMID 29458655]
   localization: extracellular (signal peptide) [PMID 18957862]; localizes to the outer lateral sidewall of the cell (via the N-terminal domain) [PMID 22139507]; cell membrane in a ftsX-dependent manner [PMID 23869552]
- cwlQ (BSU_11570): cell wall turnover
   product: lytic transglycosylase
   reaction: bifunctional cell wall hydrolase with muramidase and soluble-lytic transglycosylase activities [PMID 20609359]
   localization: secreted by the flagellar type III secretion system involving fliF [PMID 33649146]
- dacA (BSU_00100): carboxypeptidase
   product: penicillin-binding protein 5, D-alanyl-D-alanine carboxypeptidase
   reaction: Preferential cleavage: (Ac)(2)-L-Lys-D-Ala-|-D-Ala (according to UniProt)
   localization: secreted (according to Swiss-Prot); membrane associated [PMID 18763711]; during vegetative growth: septal, distinct spots at periphery [PMID 14731276]
- degU (BSU_35490): regulation of degradative enzymes, genetic competence, and other adaptive responses
   product: two-component response regulator
   reaction: transcription activator and repressor (see DegU regulon); DegU-P represses expression of the fla/che operon (flgB-flgC-fliE-fliF-fliG-fliH-fliI-fliJ-ylxF-fliK-flgD-flgE-fliL-fliM-fliY-cheY-fliO-fliP-fliQ-fliR-flhB-flhA-flhF-flhG-cheB-cheA-cheW-cheC-cheD-sigD-swrB) in the absence of swrAA/2, and switches to an activator of the operon in the presence of swrAA/2 [PMID 24386445]
   effectors: DNA-binding activity of DegU is inhibited by rapG [PMID 12950930]; transcription activation of the fla/che promoter by degU-P is facilitated by interaction with swrA [PMID 38141873]; degU-P is degraded by clpC-clpP [PMID 20070525]
   modification: phosphorylated by degS on Asp-56 [PMID 1901568], this modulates DNA-binding activity; phosphorylation by degS occurs in response to inhibition of flagellar rotation [PMID 28800172, 23888912]
   localization: cytoplasm (according to Swiss-Prot)
- ecfT (BSU_01470): uptake of micronutrients
   product: ECF transporter (membrane-spanning protein)
   localization: cell membrane [PMID 20497229]
- efp (BSU_24450): Translation
   product: elongation factor P
   reaction: see a list of Efp-dependent proteins
   modification: carries a 5-aminopentanol moiety at Lys-32, this modification is essential for activity [PMID 27002156]
   localization: cytoplasm (according to Swiss-Prot)
- flgB (BSU_16180): movement and chemotaxis
   product: flagellar basal-body rod protein
   reaction: part of the flagellar rod-hook (in fliE-flgB-flgC-flhO-flhP-flgE out, connection to hag) [PMID 39211283]
   localization: bacterial flagellum basal body (according to Swiss-Prot),  extracellular (no signal peptide) [PMID 18957862]
- flgC (BSU_16190): movement and chemotaxis
   product: flagellar basal-body rod protein
   reaction: part of the flagellar rod-hook (in fliE-flgB-flgC-flhO-flhP-flgE out, connection to hag) [PMID 39211283]
   localization: bacterial flagellum basal body (according to Swiss-Prot), extracellular (no signal peptide) [PMID 18957862]
- flgD (BSU_16280): flagellar hook assembly
   product: flagellar hook cap
   reaction: flagellar hook assembly [PMID 22730131]; assists incorporation of a flgE monomer into the nascent hook structure [PMID 26490009]
   localization: flagellum hook (according to UniProt)
- flgE (BSU_16290): movement and chemotaxis
   product: flagellar hook protein
   reaction: part of the flagellar rod-hook (in fliE-flgB-flgC-flhO-flhP-flgE out, connection to hag) [PMID 39211283]
   localization: bacterial flagellum basal body (according to UniProt); extracellular (no signal peptide) [PMID 18957862]; membrane associated [PMID 18763711]
- flgK (BSU_35410): motility and chemotaxis
   product: flagellar hook-filament junction proteins
   localization: extracellular (no signal peptide) [PMID 18957862]
- flgL (BSU_35400): motility and chemotaxis
   product: flagellar hook-filament junction proteins
   localization: secreted (according to Swiss-Prot)
- flgM (BSU_35430): control of sigD activity
   product: anti-sigD
   localization: secreted and extracellularly degraded by the proteases epr and wprA [PMID 25313396]; secretion of FlgM requires the fliF/fliG basal body proteins, the flagellar type III export apparatus components fliO, fliP, fliQ, fliR, flhA, and flhB, and the substrate specificity switch regulator fliK [PMID 25313396]
- flgN (BSU_35420): flagellar filament assembly
   product: flagellar filament assembly protein
   reaction: essential for flagellar filament assembly, export of hook-filament junction proteins flgK and flgL [PMID 24706744]
   modification: phosphorylated on Arg-60 [PMID 22517742], phosphorylation does not affect the properties of the protein [PMID 24706744]; phosphorylation on Tyr-49 [PMID 17218307], phosphorylation does not affect the properties of the protein [PMID 24706744]
- flhA (BSU_16390): flagellum and nanotube assembly
   product: part of the type III CORE export apparatus
   localization: cell membrane [PMID 20534509], 8 transmembrane helices [PMID 24064315]
- flhB (BSU_16380): flagellum and nanotube assembly
   product: part of the type III CORE export apparatus
   localization: cell membrane, 4 transmembrane helices [PMID 24064315]
- flhF (BSU_16400): determination of flagellation pattern
   product: signal recognition particle-like GTPase
   reaction: GTPase activity [PMID 22056770]; placement of the first flagellar protein, fliF [PMID 22056770]
   effectors: interaction with flhG activates the GTPase activity of flhF [PMID 22056770]
   localization: cytoplasma [PMID 39211283]
- flhG (BSU_16410): determination of flagellation pattern, activation of flhF
   product: GTPase activating protein
   reaction: ATP + H2O => ADP + H+ + phosphate; binds flhF and stimulates its GTPase activity [PMID 22056770]; controls the distance between the flagellar bodies [PMID 23190039]
   localization: cytoplasm (homogeneous) and flagellar basal body [PMID 25733861, 16479537]
- flhO (BSU_36400): motility and chemotaxis
   product: flagellar basal-body rod protein
   reaction: assembly of the flagellar hook [PMID 22730131]; part of the flagellar rod-hook (in fliE-flgB-flgC-flhO-flhP-flgE out, connection to hag) [PMID 39211283]
   localization: extracellular (no signal peptide) [PMID 18957862]; flagellum hook (according to UniProt)
- flhP (BSU_36390): motility and chemotaxis
   product: flagellar hook-basal body rod protein
   reaction: assembly of the flagellar hook [PMID 22730131]; part of the flagellar rod-hook (in fliE-flgB-flgC-flhO-flhP-flgE out, connection to hag) [PMID 39211283]
   localization: extracellular (no signal peptide) [PMID 18957862]; flagellum hook (according to UniProt)
- fliD (BSU_35340): Motility and chemotaxis
   product: extracytoplasmic chaperone required for polymerization of flagellin
   localization: extracellular (no signal peptide) [PMID 18957862]
- fliE (BSU_16200): movement and chemotaxis
   product: flagellar hook-basal body protein
   reaction: part of the flagellar rod-hook (in fliE-flgB-flgC-flhO-flhP-flgE out, connection to hag) [PMID 39211283]
   localization: bacterial flagellum basal body (according to Swiss-Prot)
- fliF (BSU_16210): movement and chemotaxis
   product: flagellar basal-body M-ring protein
   reaction: required for correct localization of fliM [PMID 23190039]
   localization: cell membrane [PMID 18763711]
- fliG (BSU_16220): movement and chemotaxis
   product: flagellar C ring protein
   reaction: physically transduces force from motA to the rotation of fliF
   effectors: interaction with epsE prevents energetization of the flagellum by motA-motB [PMID 18566286]
   localization: cell membrane (according to UniProt)
- fliH (BSU_16230): movement and chemotaxis
   product: flagellar assembly protein
   localization: cytoplasm, as part of the flagellum attached to the membrane [PMID 26490009]
- fliI (BSU_16240): export of flagellar proteins
   product: flagellar-specific ATPase
   EC: 3.6.3.14
   reaction: ATP + 4 H+ + H2O => ADP + 5 H+ + phosphate (according to UniProt)
   localization: cytoplasm, as part of the flagellum attached to the membrane [PMID 26490009]
- fliJ (BSU_16250): movement and chemotaxis
   product: flagellar protein required for formation of basal body
   localization: cytoplasm, as part of the flagellum attached to the membrane [PMID 26490009]
- fliK (BSU_16270): movement and chemotaxis
   product: flagellar hook-length control
   localization: flagellum hook (according to UniProt)
- fliL (BSU_16300): movement and chemotaxis
   product: flagellar protein required for flagellar formation, membrane protein
   localization: cell membrane (according to UniProt)
- fliM (BSU_16310): movement and chemotaxis
   product: flagellar C ring protein
   localization: cell membrane (according to UniProt); flagellum basal body (according to UniProt); localizes as individual spots (puncta), this requires fliF [PMID 23190039]
- fliO (BSU_16340): flagellum and nanotube assembly
   product: part of the type III CORE export apparatus
   localization: cell membrane (according to UniProt)
- fliP (BSU_16350): flagellum and nanotube assembly
   product: part of the type III CORE export apparatus
   localization: cell membrane (according to UniProt); flagellum basal body (according to UniProt)
- fliQ (BSU_16360): flagellum and nanotube assembly
   product: part of the type III CORE export apparatus
   localization: cell membrane (according to UniProt); flagellum basal body (according to UniProt)
- fliR (BSU_16370): flagellum and nanotube assembly
   product: part of the type III CORE export apparatus
   localization: cell membrane (according to UniProt); flagellum basal body (according to UniProt)
- fliS (BSU_35330): Motility and chemotaxis
   product: chaperone for flagellin export
   reaction: prevents premature assembly of hag [PMID 26490009]
   localization: cytoplasm (according to UniProt)
- fliT (BSU_35320): movement and chemotaxis
   product: chaperone for fliD export
   reaction: prevents premature assembly of fliD [PMID 26490009]
   localization: cytoplasm (according to UniProt)
- fliY (BSU_16320): movement and chemotaxis
   product: flagellar C ring protein
   reaction: dephosphorylation of cheY-P [PMID 30455280]
   modification: phosphorylated on Arg-251 [PMID 22517742]
   localization: cell membrane (according to UniProt)
- ftsE (BSU_35260): control of cell wall synthesis
   product: ABC transporter (ATP-binding protein)
   reaction: necessary for the autolysin activity of cwlO [PMID 23855774]
   localization: membrane associated (via ftsX) [PMID 18573177]
- ftsX (BSU_35250): control of cell wall synthesis
   product: ABC transporter (membrane protein)
   reaction: necessary for the autolysin activity of cwlO [PMID 23855774]
   localization: cell membrane [PMID 23869552]
- glnA (BSU_17460): glutamine biosynthesis, control of tnrA and glnR activity
   product: glutamine synthetase, trigger enzyme
   EC: 6.3.1.2
   reaction: ATP + L-glutamate + NH4+ => ADP + H+ + L-glutamine + phosphate (according to UniProt)
   cofactors: Mg2+
   effectors: feedback inhibition by glutamine, glutamine binds the entrance site for glutamate; activity is inhibited upon interaction with tnrA [PMID 23535029]
   kinetics: K(M) for: Glu: 27 mM, ATP: 2.4 mM, ammonium: 0.18 mM; v(max): 3.7 mol/min/mg
   modification: phosphorylated on ser/ thr/ tyr [PMID 16493705]; in vitro phosphorylated by prkC on Thr-26, Thr-147, Ser-207, and Thr-286 [PMID 20389117]
   localization: cytoplasm (according to Swiss-Prot)
